Module M29: carbohydrate metabolic process
Bacillus subtilis subsp. subtilis str. 168, Abasy Atlas

Enriched processes: carbohydrate metabolic process (GO:0005975, q = 2.9e-02); N-acetylglucosamine metabolic process (GO:0006044, q = 2.9e-02); N-acetylneuraminate catabolic process (GO:0019262, q = 2.4e-04); protein initiator methionine removal (GO:0070084, q = 2.9e-02)
Method: natural decomposition of the regulatory network into locally independent modules

Genes:
- mapB
- nagA: N-acetylglucosamine-6-phosphate deacetylase
- nagB
- nagP: PTS system N-acetylglucosamine-specific EIICB component
- yflH: hypothetical protein
- yflI: hypothetical protein
- yvoA: HTH-type transcriptional repressor YvoA
